Curated chemical-gene interactions, Comparative Toxicogenomics Database
Organism: Homo sapiens

The compound results in increased expression of mRNA:
- CXCL1, CXCL8 (PMID 26780987)

The compound results in decreased expression of mRNA:
- CXCL13 (PMID 26780987)

Effects on cell and tissue processes:
- the compound results in increased activation of cysteine-type endopeptidase activity involved in apoptotic process, in Cell Line, Tumor (PMID 26780987)
- the compound results in increased negative regulation of cell population proliferation, in Cell Line, Tumor (PMID 26780987)
- the compound results in increased positive regulation of apoptotic process, in Cell Line, Tumor (PMID 26780987)

Compound: 2-(2-(4-heptylphenyl)ethyl)-6-hydroxy-benzoic acid (MeSH C000626478)
